Peptidoglycan recycling in Shewanella sp. (strain ANA-3)

Class: Cell wall biogenesis

Member: Anhydro-N-acetylmuramic acid kinase, gene anmK (Shewana3_3060), UniProt A0KZR5, EC 2.7.1.170
  1,6-anhydro-N-acetyl-beta-muramate + ATP + H2O = N-acetyl-D-muramate 6-phosphate + ADP + H(+) [RHEA:24952]
  Function: Catalyzes the specific phosphorylation of 1,6-anhydro-N-acetylmuramic acid (anhMurNAc) with the simultaneous cleavage of the 1,6-anhydro ring, generating MurNAc-6-P. Is required for the utilization of anhMurNAc either imported from the medium or derived from its own cell wall murein, and thus plays a role in cell wall recycling.
  Evidence for the pathway: by sequence model
Member: Beta-hexosaminidase, gene nagZ (Shewana3_2293), UniProt A0KXK3, EC 3.2.1.52
  Hydrolysis of terminal non-reducing N-acetyl-D-hexosamine residues in N-acetyl-beta-D-hexosaminides.
  Location: Cytoplasm
  Function: Plays a role in peptidoglycan recycling by cleaving the terminal beta-1,4-linked N-acetylglucosamine (GlcNAc) from peptide-linked peptidoglycan fragments, giving rise to free GlcNAc, anhydro-N-acetylmuramic acid and anhydro-N-acetylmuramic acid-linked peptides.
  Evidence for the pathway: by sequence model
